Organism: Mus musculus
Source: miRTarBase
Content: experimentally tested microRNA to target interactions; genes are those of the organism named

Repressed targets with strong evidence (1):
- Celf1 (CUGBP, Elav-like family member 1): Luciferase reporter assay, qRT-PCR, Western blot, Other; PMID 20299448, 23824327

Weak evidence from HITS-CLIP聽, PMID 24038734 (1):
- Vav3 (vav guanine nucleotide exchange factor 3)

microRNA: hsa-miR-23a-3p
